# The Polyacrylonitrile Nanofiltration Membrane (PNFM) Family (TC 1.D.275)

Transporter Classification Database family. Class 1: Channels/Pores; subclass 1.D: Non-Ribosomally Synthesized Channels.

The Polyacrylonitrile Nanofiltration Membrane (PNFM) Family For tailoring the characteristics of polyacrylonitrile nanofiltration membranes for nickel removal from wastewater, the influence of binary solvents and pore-forming agentshave been evaluated (Ghahghaei et al. 2024). The fabricated membranes were characterized by scanning electron microscopy (SEM), porosimetry, tensile stress/strain, and flux and rejection. Results revealed that the use of an equal (1:1) mixture of n-methyl-2-pyrrolidone (NMP) and dimethylformamide (DMF) as dope solvents led to the formation of membranes with enhanced performance, offering pure water flux of 2.33 L·m-2·h-1·bar-1 and Ni rejection of 90.84%. Moreover, the incorporation of 0.5 wt.% PEG as a pore-forming agent to the dope solution further boosted pure water flux to 4.97 L·m-2·h-1·bar-1 with negligible impact on Ni rejection.